SERINC3 (Homo sapiens): relations recorded in PhosphoSitePlus

SERINC3 has its phosphorylation controlled by CSNK2A1 [PMID 30135209].